bisphenol A (part 5 of 8)
Ovis aries, Comparative Toxicogenomics Database, MeSH C006780

- [[Biotin co-treated with Pantothenic Acid co-treated with INS protein co-treated with Dexamethasone co-treated with 1-Methyl-3-isobutylxanthine co-treated with Rosiglitazone] results in increased susceptibility to bisphenol A] which results in decreased expression of NHLRC2 mRNA (PMID 35504463)
- [[Biotin co-treated with Pantothenic Acid co-treated with INS protein co-treated with Dexamethasone co-treated with 1-Methyl-3-isobutylxanthine co-treated with Rosiglitazone] results in increased susceptibility to bisphenol A] which results in decreased expression of NHSL2 mRNA (PMID 35504463)
- [[Biotin co-treated with Pantothenic Acid co-treated with INS protein co-treated with Dexamethasone co-treated with 1-Methyl-3-isobutylxanthine co-treated with Rosiglitazone] results in increased susceptibility to bisphenol A] which results in decreased expression of NHSL3 mRNA (PMID 35504463)
- [[Biotin co-treated with Pantothenic Acid co-treated with INS protein co-treated with Dexamethasone co-treated with 1-Methyl-3-isobutylxanthine co-treated with Rosiglitazone] results in increased susceptibility to bisphenol A] which results in decreased expression of NHS mRNA (PMID 35504463)
- [[Biotin co-treated with Pantothenic Acid co-treated with INS protein co-treated with Dexamethasone co-treated with 1-Methyl-3-isobutylxanthine co-treated with Rosiglitazone] results in increased susceptibility to bisphenol A] which results in decreased expression of NOL4L mRNA (PMID 35504463)
- [[Biotin co-treated with Pantothenic Acid co-treated with INS protein co-treated with Dexamethasone co-treated with 1-Methyl-3-isobutylxanthine co-treated with Rosiglitazone] results in increased susceptibility to bisphenol A] which results in decreased expression of NOTCH3 mRNA (PMID 35504463)
- [[Biotin co-treated with Pantothenic Acid co-treated with INS protein co-treated with Dexamethasone co-treated with 1-Methyl-3-isobutylxanthine co-treated with Rosiglitazone] results in increased susceptibility to bisphenol A] which results in decreased expression of NR4A1 mRNA (PMID 35504463)
- [[Biotin co-treated with Pantothenic Acid co-treated with INS protein co-treated with Dexamethasone co-treated with 1-Methyl-3-isobutylxanthine co-treated with Rosiglitazone] results in increased susceptibility to bisphenol A] which results in decreased expression of NSD3 mRNA (PMID 35504463)
- [[Biotin co-treated with Pantothenic Acid co-treated with INS protein co-treated with Dexamethasone co-treated with 1-Methyl-3-isobutylxanthine co-treated with Rosiglitazone] results in increased susceptibility to bisphenol A] which results in decreased expression of NSG1 mRNA (PMID 35504463)
- [[Biotin co-treated with Pantothenic Acid co-treated with INS protein co-treated with Dexamethasone co-treated with 1-Methyl-3-isobutylxanthine co-treated with Rosiglitazone] results in increased susceptibility to bisphenol A] which results in decreased expression of NTN4 mRNA (PMID 35504463)
- [[Biotin co-treated with Pantothenic Acid co-treated with INS protein co-treated with Dexamethasone co-treated with 1-Methyl-3-isobutylxanthine co-treated with Rosiglitazone] results in increased susceptibility to bisphenol A] which results in decreased expression of NTRK2 mRNA (PMID 35504463)
- [[Biotin co-treated with Pantothenic Acid co-treated with INS protein co-treated with Dexamethasone co-treated with 1-Methyl-3-isobutylxanthine co-treated with Rosiglitazone] results in increased susceptibility to bisphenol A] which results in decreased expression of OCA2 mRNA (PMID 35504463)
- [[Biotin co-treated with Pantothenic Acid co-treated with INS protein co-treated with Dexamethasone co-treated with 1-Methyl-3-isobutylxanthine co-treated with Rosiglitazone] results in increased susceptibility to bisphenol A] which results in decreased expression of PAK3 mRNA (PMID 35504463)
- [[Biotin co-treated with Pantothenic Acid co-treated with INS protein co-treated with Dexamethasone co-treated with 1-Methyl-3-isobutylxanthine co-treated with Rosiglitazone] results in increased susceptibility to bisphenol A] which results in decreased expression of PAMR1 mRNA (PMID 35504463)
- [[Biotin co-treated with Pantothenic Acid co-treated with INS protein co-treated with Dexamethasone co-treated with 1-Methyl-3-isobutylxanthine co-treated with Rosiglitazone] results in increased susceptibility to bisphenol A] which results in decreased expression of PAPPA mRNA (PMID 35504463)
- [[Biotin co-treated with Pantothenic Acid co-treated with INS protein co-treated with Dexamethasone co-treated with 1-Methyl-3-isobutylxanthine co-treated with Rosiglitazone] results in increased susceptibility to bisphenol A] which results in decreased expression of PAPSS2 mRNA (PMID 35504463)
- [[Biotin co-treated with Pantothenic Acid co-treated with INS protein co-treated with Dexamethasone co-treated with 1-Methyl-3-isobutylxanthine co-treated with Rosiglitazone] results in increased susceptibility to bisphenol A] which results in decreased expression of PARM1 mRNA (PMID 35504463)
- [[Biotin co-treated with Pantothenic Acid co-treated with INS protein co-treated with Dexamethasone co-treated with 1-Methyl-3-isobutylxanthine co-treated with Rosiglitazone] results in increased susceptibility to bisphenol A] which results in decreased expression of PAX8 mRNA (PMID 35504463)
- [[Biotin co-treated with Pantothenic Acid co-treated with INS protein co-treated with Dexamethasone co-treated with 1-Methyl-3-isobutylxanthine co-treated with Rosiglitazone] results in increased susceptibility to bisphenol A] which results in decreased expression of PCDH10 mRNA (PMID 35504463)
- [[Biotin co-treated with Pantothenic Acid co-treated with INS protein co-treated with Dexamethasone co-treated with 1-Methyl-3-isobutylxanthine co-treated with Rosiglitazone] results in increased susceptibility to bisphenol A] which results in decreased expression of PCLO mRNA (PMID 35504463)
- [[Biotin co-treated with Pantothenic Acid co-treated with INS protein co-treated with Dexamethasone co-treated with 1-Methyl-3-isobutylxanthine co-treated with Rosiglitazone] results in increased susceptibility to bisphenol A] which results in decreased expression of PC mRNA (PMID 35504463)
- [[Biotin co-treated with Pantothenic Acid co-treated with INS protein co-treated with Dexamethasone co-treated with 1-Methyl-3-isobutylxanthine co-treated with Rosiglitazone] results in increased susceptibility to bisphenol A] which results in decreased expression of PCNX1 mRNA (PMID 35504463)
- [[Biotin co-treated with Pantothenic Acid co-treated with INS protein co-treated with Dexamethasone co-treated with 1-Methyl-3-isobutylxanthine co-treated with Rosiglitazone] results in increased susceptibility to bisphenol A] which results in decreased expression of PDE3A mRNA (PMID 35504463)
- [[Biotin co-treated with Pantothenic Acid co-treated with INS protein co-treated with Dexamethasone co-treated with 1-Methyl-3-isobutylxanthine co-treated with Rosiglitazone] results in increased susceptibility to bisphenol A] which results in decreased expression of PDZK1 mRNA (PMID 35504463)
- [[Biotin co-treated with Pantothenic Acid co-treated with INS protein co-treated with Dexamethasone co-treated with 1-Methyl-3-isobutylxanthine co-treated with Rosiglitazone] results in increased susceptibility to bisphenol A] which results in decreased expression of PFKL mRNA (PMID 35504463)
- [[Biotin co-treated with Pantothenic Acid co-treated with INS protein co-treated with Dexamethasone co-treated with 1-Methyl-3-isobutylxanthine co-treated with Rosiglitazone] results in increased susceptibility to bisphenol A] which results in decreased expression of PGAM2 mRNA (PMID 35504463)
- [[Biotin co-treated with Pantothenic Acid co-treated with INS protein co-treated with Dexamethasone co-treated with 1-Methyl-3-isobutylxanthine co-treated with Rosiglitazone] results in increased susceptibility to bisphenol A] which results in decreased expression of PGM2L1 mRNA (PMID 35504463)
- [[Biotin co-treated with Pantothenic Acid co-treated with INS protein co-treated with Dexamethasone co-treated with 1-Methyl-3-isobutylxanthine co-treated with Rosiglitazone] results in increased susceptibility to bisphenol A] which results in decreased expression of PHC3 mRNA (PMID 35504463)
- [[Biotin co-treated with Pantothenic Acid co-treated with INS protein co-treated with Dexamethasone co-treated with 1-Methyl-3-isobutylxanthine co-treated with Rosiglitazone] results in increased susceptibility to bisphenol A] which results in decreased expression of PHLDB2 mRNA (PMID 35504463)
- [[Biotin co-treated with Pantothenic Acid co-treated with INS protein co-treated with Dexamethasone co-treated with 1-Methyl-3-isobutylxanthine co-treated with Rosiglitazone] results in increased susceptibility to bisphenol A] which results in decreased expression of PIK3C2A mRNA (PMID 35504463)
- [[Biotin co-treated with Pantothenic Acid co-treated with INS protein co-treated with Dexamethasone co-treated with 1-Methyl-3-isobutylxanthine co-treated with Rosiglitazone] results in increased susceptibility to bisphenol A] which results in decreased expression of PIK3C2B mRNA (PMID 35504463)
- [[Biotin co-treated with Pantothenic Acid co-treated with INS protein co-treated with Dexamethasone co-treated with 1-Methyl-3-isobutylxanthine co-treated with Rosiglitazone] results in increased susceptibility to bisphenol A] which results in decreased expression of PIK3CB mRNA (PMID 35504463)
- [[Biotin co-treated with Pantothenic Acid co-treated with INS protein co-treated with Dexamethasone co-treated with 1-Methyl-3-isobutylxanthine co-treated with Rosiglitazone] results in increased susceptibility to bisphenol A] which results in decreased expression of PLCB4 mRNA (PMID 35504463)
- [[Biotin co-treated with Pantothenic Acid co-treated with INS protein co-treated with Dexamethasone co-treated with 1-Methyl-3-isobutylxanthine co-treated with Rosiglitazone] results in increased susceptibility to bisphenol A] which results in decreased expression of PLEKHA7 mRNA (PMID 35504463)
- [[Biotin co-treated with Pantothenic Acid co-treated with INS protein co-treated with Dexamethasone co-treated with 1-Methyl-3-isobutylxanthine co-treated with Rosiglitazone] results in increased susceptibility to bisphenol A] which results in decreased expression of PLEKHG1 mRNA (PMID 35504463)
- [[Biotin co-treated with Pantothenic Acid co-treated with INS protein co-treated with Dexamethasone co-treated with 1-Methyl-3-isobutylxanthine co-treated with Rosiglitazone] results in increased susceptibility to bisphenol A] which results in decreased expression of PLEKHG3 mRNA (PMID 35504463)
- [[Biotin co-treated with Pantothenic Acid co-treated with INS protein co-treated with Dexamethasone co-treated with 1-Methyl-3-isobutylxanthine co-treated with Rosiglitazone] results in increased susceptibility to bisphenol A] which results in decreased expression of PLK3 mRNA (PMID 35504463)
- [[Biotin co-treated with Pantothenic Acid co-treated with INS protein co-treated with Dexamethasone co-treated with 1-Methyl-3-isobutylxanthine co-treated with Rosiglitazone] results in increased susceptibility to bisphenol A] which results in decreased expression of PLPPR3 mRNA (PMID 35504463)
- [[Biotin co-treated with Pantothenic Acid co-treated with INS protein co-treated with Dexamethasone co-treated with 1-Methyl-3-isobutylxanthine co-treated with Rosiglitazone] results in increased susceptibility to bisphenol A] which results in decreased expression of PLS1 mRNA (PMID 35504463)
- [[Biotin co-treated with Pantothenic Acid co-treated with INS protein co-treated with Dexamethasone co-treated with 1-Methyl-3-isobutylxanthine co-treated with Rosiglitazone] results in increased susceptibility to bisphenol A] which results in decreased expression of PLXNA2 mRNA (PMID 35504463)
- [[Biotin co-treated with Pantothenic Acid co-treated with INS protein co-treated with Dexamethasone co-treated with 1-Methyl-3-isobutylxanthine co-treated with Rosiglitazone] results in increased susceptibility to bisphenol A] which results in decreased expression of PLXNC1 mRNA (PMID 35504463)
- [[Biotin co-treated with Pantothenic Acid co-treated with INS protein co-treated with Dexamethasone co-treated with 1-Methyl-3-isobutylxanthine co-treated with Rosiglitazone] results in increased susceptibility to bisphenol A] which results in decreased expression of PMEPA1 mRNA (PMID 35504463)
- [[Biotin co-treated with Pantothenic Acid co-treated with INS protein co-treated with Dexamethasone co-treated with 1-Methyl-3-isobutylxanthine co-treated with Rosiglitazone] results in increased susceptibility to bisphenol A] which results in decreased expression of PMP22 mRNA (PMID 35504463)
- [[Biotin co-treated with Pantothenic Acid co-treated with INS protein co-treated with Dexamethasone co-treated with 1-Methyl-3-isobutylxanthine co-treated with Rosiglitazone] results in increased susceptibility to bisphenol A] which results in decreased expression of POU2F1 mRNA (PMID 35504463)
- [[Biotin co-treated with Pantothenic Acid co-treated with INS protein co-treated with Dexamethasone co-treated with 1-Methyl-3-isobutylxanthine co-treated with Rosiglitazone] results in increased susceptibility to bisphenol A] which results in decreased expression of PPARA mRNA (PMID 35504463)
- [[Biotin co-treated with Pantothenic Acid co-treated with INS protein co-treated with Dexamethasone co-treated with 1-Methyl-3-isobutylxanthine co-treated with Rosiglitazone] results in increased susceptibility to bisphenol A] which results in decreased expression of PPARGC1A mRNA (PMID 35504463)
- [[Biotin co-treated with Pantothenic Acid co-treated with INS protein co-treated with Dexamethasone co-treated with 1-Methyl-3-isobutylxanthine co-treated with Rosiglitazone] results in increased susceptibility to bisphenol A] which results in decreased expression of PPFIA4 mRNA (PMID 35504463)
- [[Biotin co-treated with Pantothenic Acid co-treated with INS protein co-treated with Dexamethasone co-treated with 1-Methyl-3-isobutylxanthine co-treated with Rosiglitazone] results in increased susceptibility to bisphenol A] which results in decreased expression of PPFIBP2 mRNA (PMID 35504463)
- [[Biotin co-treated with Pantothenic Acid co-treated with INS protein co-treated with Dexamethasone co-treated with 1-Methyl-3-isobutylxanthine co-treated with Rosiglitazone] results in increased susceptibility to bisphenol A] which results in decreased expression of PPM1K mRNA (PMID 35504463)
- [[Biotin co-treated with Pantothenic Acid co-treated with INS protein co-treated with Dexamethasone co-treated with 1-Methyl-3-isobutylxanthine co-treated with Rosiglitazone] results in increased susceptibility to bisphenol A] which results in decreased expression of PPP1R16B mRNA (PMID 35504463)
- [[Biotin co-treated with Pantothenic Acid co-treated with INS protein co-treated with Dexamethasone co-treated with 1-Methyl-3-isobutylxanthine co-treated with Rosiglitazone] results in increased susceptibility to bisphenol A] which results in decreased expression of PPP2R3A mRNA (PMID 35504463)
- [[Biotin co-treated with Pantothenic Acid co-treated with INS protein co-treated with Dexamethasone co-treated with 1-Methyl-3-isobutylxanthine co-treated with Rosiglitazone] results in increased susceptibility to bisphenol A] which results in decreased expression of PRKACB mRNA (PMID 35504463)
- [[Biotin co-treated with Pantothenic Acid co-treated with INS protein co-treated with Dexamethasone co-treated with 1-Methyl-3-isobutylxanthine co-treated with Rosiglitazone] results in increased susceptibility to bisphenol A] which results in decreased expression of PRKG2 mRNA (PMID 35504463)
- [[Biotin co-treated with Pantothenic Acid co-treated with INS protein co-treated with Dexamethasone co-treated with 1-Methyl-3-isobutylxanthine co-treated with Rosiglitazone] results in increased susceptibility to bisphenol A] which results in decreased expression of PROCR mRNA (PMID 35504463)
- [[Biotin co-treated with Pantothenic Acid co-treated with INS protein co-treated with Dexamethasone co-treated with 1-Methyl-3-isobutylxanthine co-treated with Rosiglitazone] results in increased susceptibility to bisphenol A] which results in decreased expression of PROM1 mRNA (PMID 35504463)
- [[Biotin co-treated with Pantothenic Acid co-treated with INS protein co-treated with Dexamethasone co-treated with 1-Methyl-3-isobutylxanthine co-treated with Rosiglitazone] results in increased susceptibility to bisphenol A] which results in decreased expression of PRR5L mRNA (PMID 35504463)
- [[Biotin co-treated with Pantothenic Acid co-treated with INS protein co-treated with Dexamethasone co-treated with 1-Methyl-3-isobutylxanthine co-treated with Rosiglitazone] results in increased susceptibility to bisphenol A] which results in decreased expression of PRRC2B mRNA (PMID 35504463)
- [[Biotin co-treated with Pantothenic Acid co-treated with INS protein co-treated with Dexamethasone co-treated with 1-Methyl-3-isobutylxanthine co-treated with Rosiglitazone] results in increased susceptibility to bisphenol A] which results in decreased expression of PRSS23 mRNA (PMID 35504463)
- [[Biotin co-treated with Pantothenic Acid co-treated with INS protein co-treated with Dexamethasone co-treated with 1-Methyl-3-isobutylxanthine co-treated with Rosiglitazone] results in increased susceptibility to bisphenol A] which results in decreased expression of PRTG mRNA (PMID 35504463)
- [[Biotin co-treated with Pantothenic Acid co-treated with INS protein co-treated with Dexamethasone co-treated with 1-Methyl-3-isobutylxanthine co-treated with Rosiglitazone] results in increased susceptibility to bisphenol A] which results in decreased expression of PTAR1 mRNA (PMID 35504463)
- [[Biotin co-treated with Pantothenic Acid co-treated with INS protein co-treated with Dexamethasone co-treated with 1-Methyl-3-isobutylxanthine co-treated with Rosiglitazone] results in increased susceptibility to bisphenol A] which results in decreased expression of PTPN14 mRNA (PMID 35504463)
- [[Biotin co-treated with Pantothenic Acid co-treated with INS protein co-treated with Dexamethasone co-treated with 1-Methyl-3-isobutylxanthine co-treated with Rosiglitazone] results in increased susceptibility to bisphenol A] which results in decreased expression of PTPRD mRNA (PMID 35504463)
- [[Biotin co-treated with Pantothenic Acid co-treated with INS protein co-treated with Dexamethasone co-treated with 1-Methyl-3-isobutylxanthine co-treated with Rosiglitazone] results in increased susceptibility to bisphenol A] which results in decreased expression of PTPRJ mRNA (PMID 35504463)
- [[Biotin co-treated with Pantothenic Acid co-treated with INS protein co-treated with Dexamethasone co-treated with 1-Methyl-3-isobutylxanthine co-treated with Rosiglitazone] results in increased susceptibility to bisphenol A] which results in decreased expression of QKI mRNA (PMID 35504463)
- [[Biotin co-treated with Pantothenic Acid co-treated with INS protein co-treated with Dexamethasone co-treated with 1-Methyl-3-isobutylxanthine co-treated with Rosiglitazone] results in increased susceptibility to bisphenol A] which results in decreased expression of RAD54L2 mRNA (PMID 35504463)
- [[Biotin co-treated with Pantothenic Acid co-treated with INS protein co-treated with Dexamethasone co-treated with 1-Methyl-3-isobutylxanthine co-treated with Rosiglitazone] results in increased susceptibility to bisphenol A] which results in decreased expression of RAPH1 mRNA (PMID 35504463)
- [[Biotin co-treated with Pantothenic Acid co-treated with INS protein co-treated with Dexamethasone co-treated with 1-Methyl-3-isobutylxanthine co-treated with Rosiglitazone] results in increased susceptibility to bisphenol A] which results in decreased expression of RASGRF2 mRNA (PMID 35504463)
- [[Biotin co-treated with Pantothenic Acid co-treated with INS protein co-treated with Dexamethasone co-treated with 1-Methyl-3-isobutylxanthine co-treated with Rosiglitazone] results in increased susceptibility to bisphenol A] which results in decreased expression of RBM33 mRNA (PMID 35504463)
- [[Biotin co-treated with Pantothenic Acid co-treated with INS protein co-treated with Dexamethasone co-treated with 1-Methyl-3-isobutylxanthine co-treated with Rosiglitazone] results in increased susceptibility to bisphenol A] which results in decreased expression of RBM41 mRNA (PMID 35504463)
- [[Biotin co-treated with Pantothenic Acid co-treated with INS protein co-treated with Dexamethasone co-treated with 1-Methyl-3-isobutylxanthine co-treated with Rosiglitazone] results in increased susceptibility to bisphenol A] which results in decreased expression of RBMS3 mRNA (PMID 35504463)
- [[Biotin co-treated with Pantothenic Acid co-treated with INS protein co-treated with Dexamethasone co-treated with 1-Methyl-3-isobutylxanthine co-treated with Rosiglitazone] results in increased susceptibility to bisphenol A] which results in decreased expression of RC3H1 mRNA (PMID 35504463)
- [[Biotin co-treated with Pantothenic Acid co-treated with INS protein co-treated with Dexamethasone co-treated with 1-Methyl-3-isobutylxanthine co-treated with Rosiglitazone] results in increased susceptibility to bisphenol A] which results in decreased expression of RCAN1 mRNA (PMID 35504463)
- [[Biotin co-treated with Pantothenic Acid co-treated with INS protein co-treated with Dexamethasone co-treated with 1-Methyl-3-isobutylxanthine co-treated with Rosiglitazone] results in increased susceptibility to bisphenol A] which results in decreased expression of REL mRNA (PMID 35504463)
- [[Biotin co-treated with Pantothenic Acid co-treated with INS protein co-treated with Dexamethasone co-treated with 1-Methyl-3-isobutylxanthine co-treated with Rosiglitazone] results in increased susceptibility to bisphenol A] which results in decreased expression of RETREG1 mRNA (PMID 35504463)
- [[Biotin co-treated with Pantothenic Acid co-treated with INS protein co-treated with Dexamethasone co-treated with 1-Methyl-3-isobutylxanthine co-treated with Rosiglitazone] results in increased susceptibility to bisphenol A] which results in decreased expression of RFFL mRNA (PMID 35504463)
- [[Biotin co-treated with Pantothenic Acid co-treated with INS protein co-treated with Dexamethasone co-treated with 1-Methyl-3-isobutylxanthine co-treated with Rosiglitazone] results in increased susceptibility to bisphenol A] which results in decreased expression of RFLNB mRNA (PMID 35504463)
- [[Biotin co-treated with Pantothenic Acid co-treated with INS protein co-treated with Dexamethasone co-treated with 1-Methyl-3-isobutylxanthine co-treated with Rosiglitazone] results in increased susceptibility to bisphenol A] which results in decreased expression of RFX3 mRNA (PMID 35504463)
- [[Biotin co-treated with Pantothenic Acid co-treated with INS protein co-treated with Dexamethasone co-treated with 1-Methyl-3-isobutylxanthine co-treated with Rosiglitazone] results in increased susceptibility to bisphenol A] which results in decreased expression of RHBDF2 mRNA (PMID 35504463)
- [[Biotin co-treated with Pantothenic Acid co-treated with INS protein co-treated with Dexamethasone co-treated with 1-Methyl-3-isobutylxanthine co-treated with Rosiglitazone] results in increased susceptibility to bisphenol A] which results in decreased expression of RHOB mRNA (PMID 35504463)
- [[Biotin co-treated with Pantothenic Acid co-treated with INS protein co-treated with Dexamethasone co-treated with 1-Methyl-3-isobutylxanthine co-treated with Rosiglitazone] results in increased susceptibility to bisphenol A] which results in decreased expression of RICTOR mRNA (PMID 35504463)
- [[Biotin co-treated with Pantothenic Acid co-treated with INS protein co-treated with Dexamethasone co-treated with 1-Methyl-3-isobutylxanthine co-treated with Rosiglitazone] results in increased susceptibility to bisphenol A] which results in decreased expression of RIPOR2 mRNA (PMID 35504463)
- [[Biotin co-treated with Pantothenic Acid co-treated with INS protein co-treated with Dexamethasone co-treated with 1-Methyl-3-isobutylxanthine co-treated with Rosiglitazone] results in increased susceptibility to bisphenol A] which results in decreased expression of RNF150 mRNA (PMID 35504463)
- [[Biotin co-treated with Pantothenic Acid co-treated with INS protein co-treated with Dexamethasone co-treated with 1-Methyl-3-isobutylxanthine co-treated with Rosiglitazone] results in increased susceptibility to bisphenol A] which results in decreased expression of RPS6KA6 mRNA (PMID 35504463)
- [[Biotin co-treated with Pantothenic Acid co-treated with INS protein co-treated with Dexamethasone co-treated with 1-Methyl-3-isobutylxanthine co-treated with Rosiglitazone] results in increased susceptibility to bisphenol A] which results in decreased expression of RSPH1 mRNA (PMID 35504463)
- [[Biotin co-treated with Pantothenic Acid co-treated with INS protein co-treated with Dexamethasone co-treated with 1-Methyl-3-isobutylxanthine co-treated with Rosiglitazone] results in increased susceptibility to bisphenol A] which results in decreased expression of S100A1 mRNA (PMID 35504463)
- [[Biotin co-treated with Pantothenic Acid co-treated with INS protein co-treated with Dexamethasone co-treated with 1-Methyl-3-isobutylxanthine co-treated with Rosiglitazone] results in increased susceptibility to bisphenol A] which results in decreased expression of S1PR3 mRNA (PMID 35504463)
- [[Biotin co-treated with Pantothenic Acid co-treated with INS protein co-treated with Dexamethasone co-treated with 1-Methyl-3-isobutylxanthine co-treated with Rosiglitazone] results in increased susceptibility to bisphenol A] which results in decreased expression of SCN9A mRNA (PMID 35504463)
- [[Biotin co-treated with Pantothenic Acid co-treated with INS protein co-treated with Dexamethasone co-treated with 1-Methyl-3-isobutylxanthine co-treated with Rosiglitazone] results in increased susceptibility to bisphenol A] which results in decreased expression of SCUBE3 mRNA (PMID 35504463)
- [[Biotin co-treated with Pantothenic Acid co-treated with INS protein co-treated with Dexamethasone co-treated with 1-Methyl-3-isobutylxanthine co-treated with Rosiglitazone] results in increased susceptibility to bisphenol A] which results in decreased expression of SEL1L mRNA (PMID 35504463)
- [[Biotin co-treated with Pantothenic Acid co-treated with INS protein co-treated with Dexamethasone co-treated with 1-Methyl-3-isobutylxanthine co-treated with Rosiglitazone] results in increased susceptibility to bisphenol A] which results in decreased expression of SEMA3A mRNA (PMID 35504463)
